MNXR103092: H+/Propionate symporter (periplasm)

Reaction: PMF (MNXM01) [side 1] + propanoate (MNXM1094052) [side 1] = PMF (MNXM01) [side 2] + propanoate (MNXM1094052) [side 2]
Mass and charge balanced. Transport between compartments.
Compounds:
- PMF (MNXM01; mnx:PMF), H, charge 1, SMILES [H+]
- propanoate (MNXM1094052; chebi:17272), C3H5O2, charge -1, SMILES CCC(=O)[O-]
EC numbers: 2.A.20.-.-

The same reaction in each source database:
- BiGG PPAt2pp (H+/Propionate symporter (periplasm)): H+ [cytosol] + Propionate (n-C3:0) [cytosol] = H+ [periplasm] + Propionate (n-C3:0) [periplasm]
- BiGG PPAt6 (Propionate transport inout via proton symport): H+ [cytosol] + Propionate (n-C3:0) [cytosol] = H+ [extracellular] + Propionate (n-C3:0) [extracellular]
- ModelSEED rxn05634 (propionate transp or t in via proton symp or t; PPAt2; propionate transport in/out via proton symport): H+ [outside] + Propionate [outside] = H+ [inside] + Propionate [inside]
- VMH PPAt2i: h [extracellular] + Propionate [extracellular] => h [cytosol] + Propionate [cytosol]
- VMH PPAt2ipp: h [periplasm] + Propionate [periplasm] => h [cytosol] + Propionate [cytosol]
- VMH PPAt2r: h [cytosol] + Propionate [cytosol] => h [extracellular] + Propionate [extracellular]
- VMH PPAt2rpp: h [cytosol] + Propionate [cytosol] => h [periplasm] + Propionate [periplasm]
